A compound

Properties:
  Formula: C14H17NO6
  Exact mass: 295.1056
  Mol weight: 295.29

Classification:
  Pesticides > Pesticides > Fungicides > Others

Name of this compound: Nitrothal-isopropyl
KEGG compound C18873

Cross-references:
  CAS: 10552-74-6
  PubChem: 124489545
  ChEBI: 82026
